mannosamine
Mus musculus, Comparative Toxicogenomics Database, MeSH C008322

Effects on cell and tissue processes:
- [Podophyllotoxin affects carbohydrate metabolic process] which results in decreased abundance of mannosamine, in Heart (PMID 39706312)
